Thiamethoxam
Frankliniella occidentalis, Comparative Toxicogenomics Database, MeSH D000077922

Effects on cell and tissue processes:
- Thiamethoxam results in increased negative regulation of P-type sodium:potassium-exchanging transporter activity, in Tissues (PMID 31784922)
